TLR10: pathway-derived functional interactions
Reactome functional interaction network. Organism: Homo sapiens.

- TLR10 is acted on by [expression control] CEBPB, IRF4, NFKB1, TCF12, WRNIP1.
- TLR10 is functionally linked, without direction, to [same complex, shared input] IRAK1, IRAK2, IRAK4, MYD88, TRAF6.